LARGE2 (Homo sapiens): relations recorded in Comparative Toxicogenomics Database
This database curates links between chemicals and genes. Its gene-to-gene pairs are inferred by rule, often only because both genes are linked to the same chemical, so the cited papers may not show a direct effect.

LARGE2 has its expression controlled by NOG [PMID 27188386].
LARGE2 is affected by 2-palmitoylglycerol [PMID 37199045]; Arsenic [PMID 24525453]; N(alpha)-methyl-L-tryptophan [PMID 31054353]; benzo[a]pyrene [PMID 27901495, 32234424]; dorsomorphin [PMID 27188386]; fulvestrant [PMID 31601247]; methylmercury chloride [PMID 28001369]; nickel atom [PMID 24768652, 25583101]; phenylmercury acetate [PMID 26272509, 27188386]; progesterone [PMID 21540246]; valproic acid [PMID 28001369, 29154799, 37505509].